MNXR197933: R04916

Reaction: NADH + 5-(2'-carboxyethyl)-4,6-dihydroxypicolinate = 5-(2'-Formylethyl)-4,6-dihydroxypicolinate + NAD(+) + H2O
Mass and charge balanced.
Compounds:
- NADH (MNXM10; chebi:57945), C21H27N7O14P2, charge -2, SMILES NC(=O)C1=CN([C@@H]2O[C@H](COP(=O)([O-])OP(=O)([O-])OC[C@H]3O[C@@H](N4C=NC5=C4N=CN=C5N)[C@H](O)[C@@H]3O)[C@@H](O)[C@H]2O)C=CC1
- 5-(2'-carboxyethyl)-4,6-dihydroxypicolinate (MNXM737288; chebi:2009), C9H8NO6, charge -1, SMILES O=C(O)CCC1=C(O)C=C(C(=O)[O-])NC1=O
- 5-(2'-Formylethyl)-4,6-dihydroxypicolinate (MNXM1369506; seedM:cpd03365), C9H7NO5, charge -2, SMILES O=CCCC1C(=O)N=C(C(=O)[O-])C=C1[O-]
- NAD(+) (MNXM8; chebi:57540), C21H26N7O14P2, charge -1, SMILES NC(=O)C1=CC=C[N+]([C@@H]2O[C@H](COP(=O)([O-])OP(=O)([O-])OC[C@H]3O[C@@H](N4C=NC5=C4N=CN=C5N)[C@H](O)[C@@H]3O)[C@@H](O)[C@H]2O)=C1
- H2O (WATER; mnx:WATER), H2O, charge 0, SMILES [H]O[H]
EC numbers: 1.2.1.-

The same reaction in each source database:
- ModelSEED rxn03365 (R04916): H2O + NAD + 5-(2'-Formylethyl)-4,6-dihydroxypicolinate = NADH + 2 H+ + 5-(2'-Carboxyethyl)-4,6-dihydroxypicolinate
